# L-ribulose 5-phosphate 4-epimerase (L-ribulose-5-phosphate 4-epimerase ulaF, ulaF, UniProt P39306)

Organism: Escherichia coli K-12
EC: 5.1.3.4

## Function
Involved in metal ion binding. Catalyzes the isomerization of L-ribulose 5-phosphate to D-xylulose 5-phosphate. Is involved in the anaerobic L-ascorbate utilization.

## Reactions catalysed
 L-ribulose 5-phosphate => Xylulose 5-phosphate
 L-ribulose 5-phosphate <=> Xylulose 5-phosphate

## Reactions it takes part in
araD => L-ribulose 5-phosphate 4-epimerase